N-acetylneuraminate degradation in Aliivibrio fischeri (strain ATCC 700601 / ES114) (Vibrio fischeri)

Class: Amino-sugar metabolism

Sub-pathway: D-fructose 6-phosphate from N-acetylneuraminate
Step 3 of 5: N-acetylmannosamine-6-phosphate 2-epimerase, gene nanE (VF_0666), UniProt Q5E735, EC 5.1.3.9
  an N-acyl-D-mannosamine 6-phosphate => an N-acyl-D-glucosamine 6-phosphate [RHEA:23932]
  aldehydo-N-acetyl-D-mannosamine 6-phosphate => N-acetyl-D-glucosamine 6-phosphate [RHEA:25257]
  Function: Epimerase involved in the degradation of sialic acid. Converts N-acetylmannosamine-6-phosphate (ManNAc-6-P) to N-acetylglucosamine-6-phosphate (GlcNAc-6-P).
  Evidence for the pathway: by sequence model
Step 5 of 5: Glucosamine-6-phosphate deaminase, gene nagB (VF_2357), UniProt Q5E294, EC 3.5.99.6
  alpha-D-glucosamine 6-phosphate + H2O = beta-D-fructose 6-phosphate + NH4(+) [RHEA:12172]
  Regulation: Allosterically activated by N-acetylglucosamine 6-phosphate (GlcNAc6P).
  Evidence for the pathway: by sequence model
